Relations of Homo sapiens AKR1B1 in HumanCyc, through Pathway Commons
The pairs below are inferred automatically from reactions and complexes. Any citations are for those, not for the pair itself.

AKR1B1 catalyses a step that follows the step catalysed by AOC2 [PMID 1537826, 4156831, 8255365, 8920635, 9653080, 9924972 and 8 more]; CYP2A6 [PMID 1537826]; CYP2S1 [PMID 1537826]; CYP2U1 [PMID 1537826]; CYP4X1 [PMID 1537826].
AKR1B1 controls consumption of aldose; hydroxyacetone [PMID 1537826, 9823300, 12071861].
AKR1B1 controls production of (S)-propane-1,2-diol [PMID 1537826, 9823300, 12071861]; alditol.